Glutamate metabolism in an organism that the file does not name
Subsystem of Published model iCR744, a genome-scale metabolic model of an organism that the file does not name. It holds 3 reactions and 4 genes.
The model file names no subsystems; reactions are grouped by the subsystem or pathway that their identifiers have in BiGG, VMH, KEGG or MetaCyc, so a group may be only a fragment of its pathway.

- gln-L + h2o -> glu-L + nh4 in the cytoplasm. glutaminase (EC 1.4.1.13, 1.4.7.1, 3.5.1.2), encoded by Rfer_2993.
- atp + glu-L + nh4 -> adp + gln-L + h + pi in the cytoplasm. glutamine synthetase (EC 6.3.1.2), encoded by Rfer_2979.
- akg + gln-L + h + nadph -> 2 glu-L + nadp in the cytoplasm. glutamate synthase (NADPH) (EC 1.4.1.13), encoded by Rfer_2934 and Rfer_2933.

Genes: Rfer_2993, Rfer_2934, Rfer_2933, Rfer_2979